Caption: Proposed molecular mechanism of exon skipping caused by aberrant HMGA1a-U1 snRNP complex. (A) Assembled early spliceosomal complex E commits the pre-mRNA to the active splicing pathway (reviewed in references and ). All protein-protein interactions across the introns and exon are indicated by arrows. U1 snRNP binds to the 5′ splice site (indicated by GU), while the 65- and 35-kDa subunits of U2AF bind to the polypyrimidine tract (Py) and to the 3′ splice site (AG), respectively. SF1 recognizes the branch point (A) and forms a bridge to U1 snRNP (through its U1C protein and the formin-binding protein). The SR protein (SR), which interacts with U2AF35 and U1-70K (70), binds to the exonic splicing enhancers (ESE) and promotes exon definition. Significant SR protein-specific ESE elements were identified in exon 5 of the PS2 pre-mRNA using ESEfinder software (http://rulai.cshl.edu/cgi-bin/tools/ESE3/esefinder.cgi?process=home; data not shown). (B) Overexpressed HMGA1a binds sequence specifically to the target site (BS) adjacent to the 5′ splice site and traps U1 snRNP (via U1-70K) to the 5′ splice site. The HMGA1a-U1 snRNP complex is stably retained on the 5′ splice site and impairs active protein interactions with the splicing factors bound to adjacent introns (as described in panel A). The resulting defect in exon definition allows protein-protein interactions (indicated by arrows) between the distal 5′ and 3′ splice sites, which lead to the sequestration of the middle exon that is skipped from the final mRNA.
Paper: HMGA1a Trapping of U1 snRNP at an Authentic 5′ Splice Site Induces Aberrant Exon Skipping in Sporadic Alzheimer's Disease . Kenji Ohe, et al. Mol Cell Biol. 2010 May;30(9):2220-2228. PMC2863597, F7
Pathway figure: Proposed molecular mechanism of exon skipping caused by aberrant HMGA1a-U1 snRNP complex
